Pathway figure: A3B1-mediated stimulation of the Rac/PAK pathway is required for completion of the myoepithelial cell contraction/relaxation cycle
Paper: Control of mammary myoepithelial cell contractile function by α3β1 integrin signalling. Karine Raymond, et al. EMBO J. 2011 May 18;30(10):1896-1906. PMC3098485, F6

Caption: α3β1-mediated stimulation of the Rac/PAK pathway is required for completion of the myoepithelial cell contraction/relaxation cycle. The contraction and relaxation of myoepithelial cells require MLC phosphorylation and dephosphorylation, respectively. The binding of OT to its receptor leads to MLC phosphorylation and myoepithelial cell contraction via activation of the phospholipase C/Ca2+/calmodulin (CaM)/MLCK pathway and the Rho/ROCK signalling pathways. MLCK directly phosphorylates MLC, whereas ROCK inhibits MLCP (). The results of our study suggest that the engagement of α3β1 integrin leads to the activation of the FAK/Rac/PAK pathway and MLCK inhibition, thereby, permitting dephosphorylation of MLC and relaxation. In α3β1 integrin-deficient cells, Rac activation is impaired resulting in altered MLCK/MLCP activity balance and sustained MLC phosphorylation, preventing the accomplishment of the contraction/relaxation cycle.
